Caption: Overall pathway for synthesis of the LarA cofactor.
Paper: Nickel-pincer cofactor biosynthesis involves LarB-catalyzed pyridinium carboxylation and LarE-dependent sacrificial sulfur insertion. Benoît Desguin, et al. Proc Natl Acad Sci U S A. 2016 May 17;113(20):5598-5603. PMC4878509, F5
Pathway figure: Overall pathway for synthesis of the LarA cofactor
